Reaction: UDP (MNXM1102130) + G00162 (MNXM730639) = G00157 (MNXM730351) + UDP-N-acetyl-D-glucosamine (MNXM736712)
Not balanced or not checked.
Compounds:
- UDP (MNXM1102130; keggG:G10619)
- G00162 (MNXM730639; keggG:G00162)
- G00157 (MNXM730351; keggG:G00157)
- UDP-N-acetyl-D-glucosamine (MNXM736712; keggG:G10610)

The same reaction in each source database:
- KEGG: UDP-N-acetyl-D-glucosamine + G00157 <=> UDP + G00162

Names: glucuronosyl-galactosyl-proteoglycan 4-alpha-N-acetylglucosaminyltransferase
EC numbers: 2.4.1.223 (glucuronosyl-galactosyl-proteoglycan 4-alpha-N-acetylglucosaminyltransferase)
Source identifiers: KEGG R05930
MetaNetX MNXR149417
